Proposed metabolic pathway for DMAE
Comparative disposition of dimethylaminoethanol and choline in rats and mice following oral or intravenous administration. K.A. Shipkowski, et al. Toxicol Appl Pharmacol. ;378:114592-114592. PMC7252906, Figure 10:

Proposed metabolic pathway for DMAE. Structures in red were identified in these studies. Bracketed structures are hypothesized intermediates.
